# T-box(Ser) regulon

Organism: Clostridium perfringens ATCC 13124
Source: RegPrecise 3
Regulator type: RNA regulatory element
Size: 1 genes in 1 operons
Method: comparative genomics reconstruction; positions are relative to the first gene's start codon

Regulated operons:
Operon serS
  Element: ATAAACCGTTGATCA... at -293 (score 115.7)
  serS (CPF_0014): Seryl-tRNA synthetase (EC 6.1.1.11)

Biological process: Amino acid metabolism
Effector: Ser-tRNA
Regulator family: RF00230
Regulog: T-box(Ser) - Clostridiaceae
